RHEA:72451: dehydroepiandrosterone 3-sulfate(out) + a dicarboxylate(in) = dehydroepiandrosterone 3-sulfate(in) + a dicarboxylate(out)

Left side:
- dehydroepiandrosterone 3-sulfate [dehydroepiandrosterone sulfate(1−)] (outside): CHEBI:57905; formula C19H27O5S, charge -1; SMILES C[C@]12CC[C@H](OS(=O)(=O)[O-])CC1=CC[C@@H]1[C@@H]2CC[C@]2(C)C(=O)CC[C@@H]12
- a dicarboxylate [dicarboxylic acid dianion] (inside): CHEBI:28965; formula C2O4R, charge -2; SMILES O=C([O-])*C(=O)[O-]
Right side:
- dehydroepiandrosterone 3-sulfate [dehydroepiandrosterone sulfate(1−)] (inside): CHEBI:57905; formula C19H27O5S, charge -1; SMILES C[C@]12CC[C@H](OS(=O)(=O)[O-])CC1=CC[C@@H]1[C@@H]2CC[C@]2(C)C(=O)CC[C@@H]12
- a dicarboxylate [dicarboxylic acid dianion] (outside): CHEBI:28965; formula C2O4R, charge -2; SMILES O=C([O-])*C(=O)[O-]
Reaction SMILES (left to right): [H][C@@]12CC=C3C[C@@H](OS(=O)(=O)[O-])CC[C@]3(C)[C@@]1([H])CC[C@]1(C)C(=O)CC[C@@]21[H].O=C([O-])*C(=O)[O-]>>[H][C@@]12CC=C3C[C@@H](OS(=O)(=O)[O-])CC[C@]3(C)[C@@]1([H])CC[C@]1(C)C(=O)CC[C@@]21[H].O=C([O-])*C(=O)[O-]
Status: approved, transport across a membrane, chemically balanced.
General form of 2 reaction(s):
- dehydroepiandrosterone 3-sulfate(out) + glutarate(in) = dehydroepiandrosterone 3-sulfate(in) + glutarate(out) (RHEA:72355)
- dehydroepiandrosterone 3-sulfate(out) + succinate(in) = dehydroepiandrosterone 3-sulfate(in) + succinate(out) (RHEA:72371)

Literature: PMID:12660303
